MNXR206970: reaction in the MetaNetX namespace

Reaction: trihexosyl ceramide [side 1] = trihexosyl ceramide [side 2]
Mass and charge balanced. Transport between compartments.
Compounds:
- trihexosyl ceramide (MNXM1560770; vmhM:thcrm_hs), C48H89NO18, charge 0, SMILES CCCCCCCCCCCCC/C=C/[C@@H](O)[C@H](CO[C@@H]1O[C@H](CO)[C@@H](O[C@@H]2O[C@H](CO)[C@H](O[C@H]3O[C@H](CO)[C@H](O)[C@H](O)[C@H]3O)C(O)[C@H]2O)[C@H](O)[C@H]1O)N=C(O)CCCCCCCCCCC

The same reaction in each source database:
- VMH THCRMtl: trihexosyl ceramide [cytosol] => trihexosyl ceramide [lysosome]
